DHX34 (DEAH (Asp-Glu-Ala-His) box polypeptide 34)
Signalling relations curated in SPIKE. Organism: Homo sapiens.

- Interacts with: POLA2 (IP) [PMID 16169070]